Organism: Homo sapiens
Source: HGNC, functional category of intercellular communication
Parent category: ligand

Members (2):
- EMB, NPTN

Category: basigin